dpr20
Organism: Drosophila melanogaster

Ligands in cell-cell communication lists:
1. DIP-epsilon: listed by FlyPhoneDB2; other; high rank; annotation
2. DIP-zeta: listed by FlyPhoneDB2; other; high rank; annotation